L-histidine biosynthesis in Pseudomonas fluorescens (strain Pf0-1)

Class: Amino-acid biosynthesis

Sub-pathway: L-histidine from 5-phospho-alpha-D-ribose 1-diphosphate
Step 1 of 9: ATP phosphoribosyltransferase, gene hisG (Pfl01_0870), UniProt Q3KHZ3, EC 2.4.2.17
  1-(5-phospho-beta-D-ribosyl)-ATP + diphosphate = 5-phospho-alpha-D-ribose 1-diphosphate + ATP [RHEA:18473]
  Location: Cytoplasm
  Evidence for the pathway: by sequence model
Step 1 of 9: ATP phosphoribosyltransferase regulatory subunit, gene hisZ (Pfl01_0527), UniProt Q3KIY5
  Location: Cytoplasm
  Function: Required for the first step of histidine biosynthesis. May allow the feedback regulation of ATP phosphoribosyltransferase activity by histidine.
  Evidence for the pathway: by sequence model
Step 2 of 9: Phosphoribosyl-ATP pyrophosphatase, gene hisE (Pfl01_0383), UniProt Q3KJC9, EC 3.6.1.31
  1-(5-phospho-beta-D-ribosyl)-ATP + H2O = 1-(5-phospho-beta-D-ribosyl)-5'-AMP + diphosphate + H(+) [RHEA:22828]
  Location: Cytoplasm
  Evidence for the pathway: by sequence model
Step 3 of 9: Phosphoribosyl-AMP cyclohydrolase, gene hisI (Pfl01_0384), UniProt Q3KJC8, EC 3.5.4.19
  1-(5-phospho-beta-D-ribosyl)-5'-AMP + H2O = 1-(5-phospho-beta-D-ribosyl)-5-[(5-phospho-beta-D-ribosylamino)methylideneamino]imidazole-4-carboxamide [RHEA:20049]
  Cofactors: Mg(2+), Zn(2+)
  Location: Cytoplasm
  Evidence for the pathway: by sequence model
Step 4 of 9: 1-(5-phosphoribosyl)-5-[(5-phosphoribosylamino)methylideneamino] imidazole-4-carboxamide isomerase, gene hisA (Pfl01_0326), UniProt Q3KJI6, EC 5.3.1.16
  1-(5-phospho-beta-D-ribosyl)-5-[(5-phospho-beta-D-ribosylamino)methylideneamino]imidazole-4-carboxamide = 5-[(5-phospho-1-deoxy-D-ribulos-1-ylimino)methylamino]-1-(5-phospho-beta-D-ribosyl)imidazole-4-carboxamide [RHEA:15469]
  Location: Cytoplasm
  Evidence for the pathway: by sequence model
Step 5 of 9: Imidazole glycerol phosphate synthase subunit HisF, gene hisF (Pfl01_0327), UniProt Q3KJI5, EC 4.3.2.10
  5-[(5-phospho-1-deoxy-D-ribulos-1-ylimino)methylamino]-1-(5-phospho-beta-D-ribosyl)imidazole-4-carboxamide + L-glutamine = D-erythro-1-(imidazol-4-yl)glycerol 3-phosphate + 5-amino-1-(5-phospho-beta-D-ribosyl)imidazole-4-carboxamide + L-glutamate + H(+) [RHEA:24793]
  Location: Cytoplasm
  Evidence for the pathway: by sequence model
Step 5 of 9: Imidazole glycerol phosphate synthase subunit HisH, gene hisH (Pfl01_0324), UniProt Q3KJI8, EC 4.3.2.10, 3.5.1.2
  5-[(5-phospho-1-deoxy-D-ribulos-1-ylimino)methylamino]-1-(5-phospho-beta-D-ribosyl)imidazole-4-carboxamide + L-glutamine = D-erythro-1-(imidazol-4-yl)glycerol 3-phosphate + 5-amino-1-(5-phospho-beta-D-ribosyl)imidazole-4-carboxamide + L-glutamate + H(+) [RHEA:24793]
  L-glutamine + H2O = L-glutamate + NH4(+) [RHEA:15889]
  Location: Cytoplasm
  Evidence for the pathway: by sequence model
Step 6 of 9: Imidazoleglycerol-phosphate dehydratase, gene hisB (Pfl01_0323), UniProt Q3KJI9, EC 4.2.1.19
  D-erythro-1-(imidazol-4-yl)glycerol 3-phosphate = 3-(imidazol-4-yl)-2-oxopropyl phosphate + H2O [RHEA:11040]
  Location: Cytoplasm
  Evidence for the pathway: by sequence model
Step 7 of 9: Histidinol-phosphate aminotransferase 1, gene hisC1 (Pfl01_0872), UniProt Q3KHZ1, EC 2.6.1.9
  L-histidinol phosphate + 2-oxoglutarate = 3-(imidazol-4-yl)-2-oxopropyl phosphate + L-glutamate [RHEA:23744]
  Cofactors: pyridoxal 5'-phosphate
  Evidence for the pathway: by sequence model
Step 7 of 9: Histidinol-phosphate aminotransferase 2, gene hisC2 (Pfl01_4075), UniProt Q3K8U2, EC 2.6.1.9
  L-histidinol phosphate + 2-oxoglutarate = 3-(imidazol-4-yl)-2-oxopropyl phosphate + L-glutamate [RHEA:23744]
  Cofactors: pyridoxal 5'-phosphate
  Evidence for the pathway: by sequence model
Step 9 of 9: Histidinol dehydrogenase, gene hisD (Pfl01_0871), UniProt Q3KHZ2, EC 1.1.1.23
  L-histidinol + 2 NAD(+) + H2O = L-histidine + 2 NADH + 3 H(+) [RHEA:20641]
  Cofactors: Zn(2+)
  Function: Catalyzes the sequential NAD-dependent oxidations of L-histidinol to L-histidinaldehyde and then to L-histidine.
  Evidence for the pathway: by sequence model
